Organism: Enterococcus gallinarum
Category: Drug Action

## Summary
The VanC-type vancomycin resistance pathway enables enterococcal bacteria to resist the action of the glycopeptide antibiotic vancomycin. This pathway involves a series of genes organized in an the VanC operon, which encodes enzymes and regulatory proteins that alter the bacterial cell wall, making it resistant to vancomycin. The operon is made up of 5 genes which can be divided into regulatory (vanR and vanS) and resistance (vanC, vanT and vanXY). The vanR gene is a response regulator that is part of a two-component regulatory system and activates transcription once phosphorylated by histidine kinase that is encoded by vanS, after detecting vancomycin. vanC gene encodes a D-Ala-D-Ser ligase, which synthesizes D-Ala-D-Ser (D-alanine-D-serine) dipeptides instead of the usual D-Ala-D-Ala in the peptidoglycan precursor, which has reduced affinity for vancomycin and is added to UDP-MurNAc-tripeptide.vanXY gene encodes a bifunctional D,D-dipeptidase and D,D-carboxypeptidase that hydrolyzes any remaining D-Ala-D-Ala dipeptides and removes D-alanine from peptidoglycan precursors (UDP-MurNAc-pentapeptide[d-Ala]), ensuring that only D-Ala-D-Ser is incorporated into the cell wall. Lastly, VanT encodes a serine racemase that is membrane-bound and supplies d-Ser for the synthesis pathway.

## Proteins
Histidine kinase; DNA-directed RNA polymerase subunit beta; DNA-directed RNA polymerase subunit alpha; DNA-directed RNA polymerase subunit omega; DNA-directed RNA polymerase subunit beta'; RpoA

## Genes in the diagram
vanS, rpoB, rpoA, GTI89_17800, rpoC, vanT, vanC

## Compounds and other labels in the diagram
Phosphate; Promoter; Protein; Vancomycin

Pathway: Vancomycin resistance Action Pathway (VanC operon) (PW292443)